Dextran Sulfate (part 5 of 16)
Mus musculus, Comparative Toxicogenomics Database, MeSH D016264

- [titanium dioxide co-treated with Azoxymethane co-treated with Dextran Sulfate] results in decreased expression of FXYD3 mRNA (PMID 29950665)
- [titanium dioxide co-treated with Azoxymethane co-treated with Dextran Sulfate] results in decreased expression of FXYD4 mRNA (PMID 29950665)
- [titanium dioxide co-treated with Azoxymethane co-treated with Dextran Sulfate] results in decreased expression of FYN mRNA (PMID 29950665)
- [titanium dioxide co-treated with Azoxymethane co-treated with Dextran Sulfate] results in decreased expression of FZD1 mRNA (PMID 29950665)
- [titanium dioxide co-treated with Azoxymethane co-treated with Dextran Sulfate] results in decreased expression of FZD4 mRNA (PMID 29950665)
- [titanium dioxide co-treated with Azoxymethane co-treated with Dextran Sulfate] results in increased expression of FZD5 mRNA (PMID 29950665)
- [titanium dioxide co-treated with Azoxymethane co-treated with Dextran Sulfate] results in decreased expression of FZD6 mRNA (PMID 29950665)
- [titanium dioxide co-treated with Azoxymethane co-treated with Dextran Sulfate] results in decreased expression of FZD7 mRNA (PMID 29950665)
- [titanium dioxide co-treated with Azoxymethane co-treated with Dextran Sulfate] results in increased expression of FZD8 mRNA (PMID 29950665)
- [titanium dioxide co-treated with Azoxymethane co-treated with Dextran Sulfate] results in decreased expression of G6PC1 mRNA (PMID 29950665)
- [titanium dioxide co-treated with Azoxymethane co-treated with Dextran Sulfate] results in decreased expression of GABBR1 mRNA (PMID 29950665)
- [titanium dioxide co-treated with Azoxymethane co-treated with Dextran Sulfate] results in increased expression of GABRA2 mRNA (PMID 29950665)
- [titanium dioxide co-treated with Azoxymethane co-treated with Dextran Sulfate] results in increased expression of GABRA5 mRNA (PMID 29950665)
- [titanium dioxide co-treated with Azoxymethane co-treated with Dextran Sulfate] results in increased expression of GABRB2 mRNA (PMID 29950665)
- [titanium dioxide co-treated with Azoxymethane co-treated with Dextran Sulfate] results in increased expression of GABRD mRNA (PMID 29950665)
- [titanium dioxide co-treated with Azoxymethane co-treated with Dextran Sulfate] results in decreased expression of GAD1 mRNA (PMID 29950665)
- [titanium dioxide co-treated with Azoxymethane co-treated with Dextran Sulfate] results in increased expression of GALE mRNA (PMID 29950665)
- evodiamine inhibits the reaction [Dextran Sulfate results in increased expression of GALK1 protein] (PMID 35362542)
- [titanium dioxide co-treated with Azoxymethane co-treated with Dextran Sulfate] results in increased expression of GALK2 mRNA (PMID 29950665)
- evodiamine inhibits the reaction [Dextran Sulfate results in increased expression of GALNT1 protein] (PMID 35362542)
- [titanium dioxide co-treated with Azoxymethane co-treated with Dextran Sulfate] results in increased expression of GALNT10 mRNA (PMID 29950665)
- [titanium dioxide co-treated with Azoxymethane co-treated with Dextran Sulfate] results in increased expression of GALNT12 mRNA (PMID 29950665)
- [titanium dioxide co-treated with Azoxymethane co-treated with Dextran Sulfate] results in decreased expression of GALNT15 mRNA (PMID 29950665)
- [titanium dioxide co-treated with Azoxymethane co-treated with Dextran Sulfate] results in decreased expression of GALNT16 mRNA (PMID 29950665)
- [titanium dioxide co-treated with Azoxymethane co-treated with Dextran Sulfate] results in decreased expression of GALNT18 mRNA (PMID 29950665)
- [titanium dioxide co-treated with Azoxymethane co-treated with Dextran Sulfate] results in decreased expression of GALNT2 mRNA (PMID 29950665)
- evodiamine inhibits the reaction [Dextran Sulfate results in decreased expression of GALNT3 protein] (PMID 35362542)
- [titanium dioxide co-treated with Azoxymethane co-treated with Dextran Sulfate] results in increased expression of GALNT4 mRNA (PMID 29950665)
- [titanium dioxide co-treated with Azoxymethane co-treated with Dextran Sulfate] results in increased expression of GALNT5 mRNA (PMID 29950665)
- [titanium dioxide co-treated with Azoxymethane co-treated with Dextran Sulfate] results in increased expression of GALNT6 mRNA (PMID 29950665)
- [titanium dioxide co-treated with Azoxymethane co-treated with Dextran Sulfate] results in increased expression of GALNT7 mRNA (PMID 29950665)
- [titanium dioxide co-treated with Azoxymethane co-treated with Dextran Sulfate] results in increased expression of GALNTL6 mRNA (PMID 29950665)
- GAST protein modified form results in decreased susceptibility to Dextran Sulfate (PMID 16618411)
- [titanium dioxide co-treated with Azoxymethane co-treated with Dextran Sulfate] results in decreased expression of GAST mRNA (PMID 29950665)
- [Benzo(a)pyrene co-treated with Dextran Sulfate] results in increased expression of GATA2 mRNA (PMID 26271895)
- evodiamine inhibits the reaction [Dextran Sulfate results in decreased expression of GBP4 protein] (PMID 35362542)
- evodiamine inhibits the reaction [Dextran Sulfate results in decreased expression of GBP7 protein] (PMID 35362542)
- Erianin inhibits the reaction [Dextran Sulfate results in increased expression of GBP9 protein] (PMID 32272095)
- [titanium dioxide co-treated with Azoxymethane co-treated with Dextran Sulfate] results in increased expression of GCLC mRNA (PMID 29950665)
- [titanium dioxide co-treated with Azoxymethane co-treated with Dextran Sulfate] results in increased expression of GCLM mRNA (PMID 29950665)
- [titanium dioxide co-treated with Azoxymethane co-treated with Dextran Sulfate] results in increased expression of GCNT3 mRNA (PMID 29950665)
- evodiamine inhibits the reaction [Dextran Sulfate results in decreased expression of GDA protein] (PMID 35362542)
- [Dextran Sulfate co-treated with bisphenol A] results in decreased expression of GDI1 protein (PMID 35999755)
- evodiamine inhibits the reaction [Dextran Sulfate results in increased expression of GDPD1 protein] (PMID 35362542)
- [titanium dioxide co-treated with Azoxymethane co-treated with Dextran Sulfate] results in increased expression of GFPT1 mRNA (PMID 29950665)
- [titanium dioxide co-treated with Azoxymethane co-treated with Dextran Sulfate] results in decreased expression of GFPT2 mRNA (PMID 29950665)
- [titanium dioxide co-treated with Azoxymethane co-treated with Dextran Sulfate] results in increased expression of GFUS mRNA (PMID 29950665)
- [titanium dioxide co-treated with Azoxymethane co-treated with Dextran Sulfate] results in decreased expression of GGCT mRNA (PMID 29950665)
- evodiamine inhibits the reaction [Dextran Sulfate results in increased expression of GGH protein] (PMID 35362542)
- [titanium dioxide co-treated with Azoxymethane co-treated with Dextran Sulfate] results in increased expression of GH mRNA (PMID 29950665)
- [titanium dioxide co-treated with Azoxymethane co-treated with Dextran Sulfate] results in decreased expression of GHRL mRNA (PMID 29950665)
- evodiamine inhibits the reaction [Dextran Sulfate results in increased expression of GIPC2 protein] (PMID 35362542)
- Erianin inhibits the reaction [Dextran Sulfate results in increased expression of GLB1 protein] (PMID 32272095)
- [titanium dioxide co-treated with Azoxymethane co-treated with Dextran Sulfate] results in decreased expression of GLI3 mRNA (PMID 29950665)
- [titanium dioxide co-treated with Azoxymethane co-treated with Dextran Sulfate] results in decreased expression of GLP1R mRNA (PMID 29950665)
- evodiamine inhibits the reaction [Dextran Sulfate results in increased expression of GLRX5 protein] (PMID 35362542)
- Erianin inhibits the reaction [Dextran Sulfate results in decreased expression of GLS protein] (PMID 32272095)
- [titanium dioxide co-treated with Azoxymethane co-treated with Dextran Sulfate] results in increased expression of GMDS mRNA (PMID 29950665)
- evodiamine inhibits the reaction [Dextran Sulfate results in increased expression of GMPR protein] (PMID 35362542)
- [titanium dioxide co-treated with Azoxymethane co-treated with Dextran Sulfate] results in increased expression of GNA11 mRNA (PMID 29950665)
- [titanium dioxide co-treated with Azoxymethane co-treated with Dextran Sulfate] results in decreased expression of GNA12 mRNA (PMID 29950665)
- [titanium dioxide co-treated with Azoxymethane co-treated with Dextran Sulfate] results in decreased expression of GNA14 mRNA (PMID 29950665)
- [titanium dioxide co-treated with Azoxymethane co-treated with Dextran Sulfate] results in increased expression of GNA15 mRNA (PMID 29950665)
- evodiamine inhibits the reaction [Dextran Sulfate results in increased expression of GNAO1 protein] (PMID 35362542)
- [titanium dioxide co-treated with Azoxymethane co-treated with Dextran Sulfate] results in decreased expression of GNAZ mRNA (PMID 29950665)
- [titanium dioxide co-treated with Azoxymethane co-treated with Dextran Sulfate] results in decreased expression of GNB3 mRNA (PMID 29950665)
- [titanium dioxide co-treated with Azoxymethane co-treated with Dextran Sulfate] results in increased expression of GNE mRNA (PMID 29950665)
- evodiamine inhibits the reaction [Dextran Sulfate results in decreased expression of GNG12 protein] (PMID 35362542)
- [titanium dioxide co-treated with Azoxymethane co-treated with Dextran Sulfate] results in decreased expression of GNG4 mRNA (PMID 29950665)
- [titanium dioxide co-treated with Azoxymethane co-treated with Dextran Sulfate] results in decreased expression of GNG7 mRNA (PMID 29950665)
- [titanium dioxide co-treated with Azoxymethane co-treated with Dextran Sulfate] results in decreased expression of GNG8 mRNA (PMID 29950665)
- [titanium dioxide co-treated with Azoxymethane co-treated with Dextran Sulfate] results in decreased expression of GNGT2 mRNA (PMID 29950665)
- [titanium dioxide co-treated with Azoxymethane co-treated with Dextran Sulfate] results in increased expression of GNPNAT1 mRNA (PMID 29950665)
- evodiamine inhibits the reaction [Dextran Sulfate results in increased expression of GOLGA3 protein] (PMID 35362542)
- evodiamine inhibits the reaction [Dextran Sulfate results in increased expression of GOLGA4 protein] (PMID 35362542)
- Fatty Acids, Omega-3 inhibits the reaction [Dextran Sulfate results in increased activity of GOT1 protein] (PMID 30489199)
- [Dextran Sulfate co-treated with bisphenol A] results in decreased expression of GP6 protein (PMID 35999755)
- [titanium dioxide co-treated with Azoxymethane co-treated with Dextran Sulfate] results in decreased expression of GPBAR1 mRNA (PMID 29950665)
- [titanium dioxide co-treated with Azoxymethane co-treated with Dextran Sulfate] results in decreased expression of GPC4 mRNA (PMID 29950665)
- [titanium dioxide co-treated with Azoxymethane co-treated with Dextran Sulfate] affects the expression of GPR119 mRNA (PMID 29950665)
- [titanium dioxide co-treated with Azoxymethane co-treated with Dextran Sulfate] results in decreased expression of GPR137B mRNA (PMID 29950665)
- [titanium dioxide co-treated with Azoxymethane co-treated with Dextran Sulfate] results in decreased expression of GPR137B-PS mRNA (PMID 29950665)
- [titanium dioxide co-treated with Azoxymethane co-treated with Dextran Sulfate] results in decreased expression of GPR149 mRNA (PMID 29950665)
- [titanium dioxide co-treated with Azoxymethane co-treated with Dextran Sulfate] results in increased expression of GPR15 mRNA (PMID 29950665)
- [titanium dioxide co-treated with Azoxymethane co-treated with Dextran Sulfate] results in increased expression of GPR152 mRNA (PMID 29950665)
- [titanium dioxide co-treated with Azoxymethane co-treated with Dextran Sulfate] results in increased expression of GPR165 mRNA (PMID 29950665)
- [titanium dioxide co-treated with Azoxymethane co-treated with Dextran Sulfate] results in increased expression of GPR17 mRNA (PMID 29950665)
- [titanium dioxide co-treated with Azoxymethane co-treated with Dextran Sulfate] results in decreased expression of GPR176 mRNA (PMID 29950665)
- [titanium dioxide co-treated with Azoxymethane co-treated with Dextran Sulfate] results in decreased expression of GPR20 mRNA (PMID 29950665)
- [titanium dioxide co-treated with Azoxymethane co-treated with Dextran Sulfate] results in increased expression of GPR27 mRNA (PMID 29950665)
- [titanium dioxide co-treated with Azoxymethane co-treated with Dextran Sulfate] results in increased expression of GPR37L1 mRNA (PMID 29950665)
- [titanium dioxide co-treated with Azoxymethane co-treated with Dextran Sulfate] results in increased expression of GPR39 mRNA (PMID 29950665)
- [titanium dioxide co-treated with Azoxymethane co-treated with Dextran Sulfate] results in decreased expression of GPR4 mRNA (PMID 29950665)
- [titanium dioxide co-treated with Azoxymethane co-treated with Dextran Sulfate] results in increased expression of GPR50 mRNA (PMID 29950665)
- [Azoxymethane co-treated with Dextran Sulfate] results in increased expression of GPR68 mRNA (PMID 28174749)
- [titanium dioxide co-treated with Azoxymethane co-treated with Dextran Sulfate] results in decreased expression of GPR83 mRNA (PMID 29950665)
- [titanium dioxide co-treated with Azoxymethane co-treated with Dextran Sulfate] results in decreased expression of GPR85 mRNA (PMID 29950665)
- [titanium dioxide co-treated with Azoxymethane co-treated with Dextran Sulfate] results in decreased expression of GPR88 mRNA (PMID 29950665)
- [titanium dioxide co-treated with Azoxymethane co-treated with Dextran Sulfate] results in decreased expression of GPRC5B mRNA (PMID 29950665)
- [titanium dioxide co-treated with Azoxymethane co-treated with Dextran Sulfate] results in decreased expression of GPRC5D mRNA (PMID 29950665)
- evodiamine inhibits the reaction [Dextran Sulfate results in increased expression of GPX2 protein] (PMID 35362542)
- [titanium dioxide co-treated with Azoxymethane co-treated with Dextran Sulfate] results in decreased expression of GPX3 mRNA (PMID 29950665)
- [Azoxymethane co-treated with Dextran Sulfate] results in increased activity of GPX4 protein (PMID 39551424)
- gingerenone A inhibits the reaction [Dextran Sulfate results in decreased expression of GPX4 mRNA] (PMID 36135333)
- gingerenone A inhibits the reaction [Dextran Sulfate results in decreased expression of GPX4 protein] (PMID 36135333)
- sinpeinine A inhibits the reaction [[Azoxymethane co-treated with Dextran Sulfate] results in increased activity of GPX4 protein] (PMID 39551424)
- [titanium dioxide co-treated with Azoxymethane co-treated with Dextran Sulfate] results in decreased expression of GPX7 mRNA (PMID 29950665)
- [titanium dioxide co-treated with Azoxymethane co-treated with Dextran Sulfate] results in decreased expression of GPX8 mRNA (PMID 29950665)
- [titanium dioxide co-treated with Azoxymethane co-treated with Dextran Sulfate] results in decreased expression of GRB2 mRNA (PMID 29950665)
- [titanium dioxide co-treated with Azoxymethane co-treated with Dextran Sulfate] results in increased expression of GRB7 mRNA (PMID 29950665)
- Erianin inhibits the reaction [Dextran Sulfate results in increased expression of GREM1 protein] (PMID 32272095)
- [titanium dioxide co-treated with Azoxymethane co-treated with Dextran Sulfate] results in decreased expression of GRIK4 mRNA (PMID 29950665)
- [titanium dioxide co-treated with Azoxymethane co-treated with Dextran Sulfate] results in increased expression of GRIN2B mRNA (PMID 29950665)
- [titanium dioxide co-treated with Azoxymethane co-treated with Dextran Sulfate] results in decreased expression of GRIN2D mRNA (PMID 29950665)
- [titanium dioxide co-treated with Azoxymethane co-treated with Dextran Sulfate] results in decreased expression of GRK3 mRNA (PMID 29950665)
- GRK6 results in decreased susceptibility to Dextran Sulfate (PMID 18687398)
- [titanium dioxide co-treated with Azoxymethane co-treated with Dextran Sulfate] results in decreased expression of GRM4 mRNA (PMID 29950665)
- [titanium dioxide co-treated with Azoxymethane co-treated with Dextran Sulfate] results in increased expression of GRPR mRNA (PMID 29950665)
- hydroxysafflor yellow A inhibits the reaction [Dextran Sulfate results in increased cleavage of GSDMD protein] (PMID 37001609)
- Mesalamine inhibits the reaction [Dextran Sulfate results in increased cleavage of GSDMD protein] (PMID 37001609)
- [titanium dioxide co-treated with Azoxymethane co-treated with Dextran Sulfate] results in decreased expression of GSN mRNA (PMID 29950665)
- Fatty Acids, Omega-3 inhibits the reaction [Dextran Sulfate results in decreased activity of GSR protein] (PMID 30489199)
- [titanium dioxide co-treated with Azoxymethane co-treated with Dextran Sulfate] results in increased expression of GSS mRNA (PMID 29950665)
- evodiamine inhibits the reaction [Dextran Sulfate results in increased expression of GSTK1 protein] (PMID 35362542)
- [titanium dioxide co-treated with Azoxymethane co-treated with Dextran Sulfate] results in increased expression of GSTK1 mRNA (PMID 29950665)
- Erianin inhibits the reaction [Dextran Sulfate results in decreased expression of GSTM3 protein] (PMID 32272095)
- evodiamine inhibits the reaction [Dextran Sulfate results in increased expression of GSTM3 protein] (PMID 35362542)
- [titanium dioxide co-treated with Azoxymethane co-treated with Dextran Sulfate] results in increased expression of GSTO1 mRNA (PMID 29950665)
- [titanium dioxide co-treated with Azoxymethane co-treated with Dextran Sulfate] results in increased expression of GSTO2 mRNA (PMID 29950665)
- [titanium dioxide co-treated with Azoxymethane co-treated with Dextran Sulfate] results in increased expression of GSTT2 mRNA (PMID 29950665)
- [titanium dioxide co-treated with Azoxymethane co-treated with Dextran Sulfate] results in increased expression of GSTT3 mRNA (PMID 29950665)
- [titanium dioxide co-treated with Azoxymethane co-treated with Dextran Sulfate] results in increased expression of GUCA1A mRNA (PMID 29950665)
- [titanium dioxide co-treated with Azoxymethane co-treated with Dextran Sulfate] results in decreased expression of GUCA1B mRNA (PMID 29950665)
- [titanium dioxide co-treated with Azoxymethane co-treated with Dextran Sulfate] results in decreased expression of GUCY2F mRNA (PMID 29950665)
- Erianin inhibits the reaction [Dextran Sulfate results in decreased expression of GUK1 protein] (PMID 32272095)
- evodiamine inhibits the reaction [Dextran Sulfate results in increased expression of GUK1 protein] (PMID 35362542)
- [titanium dioxide co-treated with Azoxymethane co-treated with Dextran Sulfate] results in decreased expression of GULO mRNA (PMID 29950665)
- evodiamine inhibits the reaction [Dextran Sulfate results in decreased expression of GYG1 protein] (PMID 35362542)
- [titanium dioxide co-treated with Azoxymethane co-treated with Dextran Sulfate] results in increased expression of GZMA mRNA (PMID 29950665)
- evodiamine inhibits the reaction [Dextran Sulfate results in increased expression of H1F1 protein] (PMID 35362542)
- evodiamine inhibits the reaction [Dextran Sulfate results in decreased expression of H2-AA protein] (PMID 35362542)
- [titanium dioxide co-treated with Azoxymethane co-treated with Dextran Sulfate] results in decreased expression of H2-M11 mRNA (PMID 29950665)
- [titanium dioxide co-treated with Azoxymethane co-treated with Dextran Sulfate] results in decreased expression of H2-M3 mRNA (PMID 29950665)
- [titanium dioxide co-treated with Azoxymethane co-treated with Dextran Sulfate] results in decreased expression of H2-Q8 mRNA (PMID 29950665)
- [titanium dioxide co-treated with Azoxymethane co-treated with Dextran Sulfate] results in decreased expression of H2-T24 mRNA (PMID 29950665)
- evodiamine inhibits the reaction [Dextran Sulfate results in decreased expression of H6PD protein] (PMID 35362542)
- Erianin inhibits the reaction [Dextran Sulfate results in decreased expression of HADH protein] (PMID 32272095)
- [titanium dioxide co-treated with Azoxymethane co-treated with Dextran Sulfate] results in increased expression of HADHB mRNA (PMID 29950665)
- [titanium dioxide co-treated with Azoxymethane co-treated with Dextran Sulfate] results in decreased expression of HCAR2 mRNA (PMID 29950665)
- evodiamine inhibits the reaction [Dextran Sulfate results in decreased expression of HCLS1 protein] (PMID 35362542)
- [titanium dioxide co-treated with Azoxymethane co-treated with Dextran Sulfate] results in decreased expression of HCN2 mRNA (PMID 29950665)
- [titanium dioxide co-treated with Azoxymethane co-treated with Dextran Sulfate] results in decreased expression of HCN3 mRNA (PMID 29950665)
- [titanium dioxide co-treated with Azoxymethane co-treated with Dextran Sulfate] results in decreased expression of HCN4 mRNA (PMID 29950665)
- [titanium dioxide co-treated with Azoxymethane co-treated with Dextran Sulfate] results in increased expression of HEPH mRNA (PMID 29950665)
- [titanium dioxide co-treated with Azoxymethane co-treated with Dextran Sulfate] affects the expression of HES1 mRNA (PMID 29950665)
- Resveratrol inhibits the reaction [Dextran Sulfate results in increased expression of HIF1A protein] (PMID 26074695)
- xianglian pill inhibits the reaction [Dextran Sulfate results in increased expression of HIF1A mRNA] (PMID 33486267)
- evodiamine inhibits the reaction [Dextran Sulfate results in increased expression of HINT2 protein] (PMID 35362542)
- Erianin inhibits the reaction [Dextran Sulfate results in increased expression of HIST3H2BA protein] (PMID 32272095)
- hydroxysafflor yellow A inhibits the reaction [Dextran Sulfate results in increased expression of HK1 protein] (PMID 37001609)
- Mesalamine inhibits the reaction [Dextran Sulfate results in increased expression of HK1 protein] (PMID 37001609)
- [titanium dioxide co-treated with Azoxymethane co-treated with Dextran Sulfate] results in decreased expression of HK3 mRNA (PMID 29950665)
- Dextran Sulfate results in increased expression of and results in increased secretion of HMGB1 protein (PMID 29496522)
- dihydrotanshinone I inhibits the reaction [Dextran Sulfate results in increased expression of and results in increased secretion of HMGB1 protein] (PMID 29496522)
- evodiamine inhibits the reaction [Dextran Sulfate results in increased expression of HMGB3 protein] (PMID 35362542)
- asperuloside inhibits the reaction [Dextran Sulfate results in decreased expression of HMOX1 protein] (PMID 33974900)
- Cholecalciferol inhibits the reaction [Dextran Sulfate results in decreased expression of HMOX1 protein] (PMID 33974900)
- gingerenone A inhibits the reaction [Dextran Sulfate results in decreased expression of HMOX1 protein] (PMID 36135333)
- [titanium dioxide co-treated with Azoxymethane co-treated with Dextran Sulfate] results in decreased expression of HMOX1 mRNA (PMID 29950665)
- tussilagone inhibits the reaction [Dextran Sulfate results in decreased expression of HMOX1 mRNA] (PMID 30142311)
- tussilagone inhibits the reaction [Dextran Sulfate results in decreased expression of HMOX1 protein] (PMID 30142311)
- 6-formylindolo(3,2-b)carbazole inhibits the reaction [Dextran Sulfate results in increased expression of HNF1A protein] (PMID 29680209)
- [titanium dioxide co-treated with Azoxymethane co-treated with Dextran Sulfate] results in increased expression of HNF1A mRNA (PMID 29950665)
- [titanium dioxide co-treated with Azoxymethane co-treated with Dextran Sulfate] results in increased expression of HNF1B mRNA (PMID 29950665)
- [titanium dioxide co-treated with Azoxymethane co-treated with Dextran Sulfate] results in increased expression of HNF4A mRNA (PMID 29950665)
- [titanium dioxide co-treated with Azoxymethane co-treated with Dextran Sulfate] results in increased expression of HNF4G mRNA (PMID 29950665)
- evodiamine inhibits the reaction [Dextran Sulfate results in increased expression of HNRNPUL1 protein] (PMID 35362542)
- Chlorpyrifos promotes the reaction [Dextran Sulfate results in increased expression of HP protein] (PMID 31807802)
- [Dextran Sulfate co-treated with bisphenol A] results in increased expression of HP protein (PMID 35999755)
- evodiamine inhibits the reaction [Dextran Sulfate results in decreased expression of HP protein] (PMID 35362542)
- [titanium dioxide co-treated with Azoxymethane co-treated with Dextran Sulfate] results in increased expression of HPGD mRNA (PMID 29950665)
- [Dextran Sulfate co-treated with bisphenol A] results in decreased expression of HPSE protein (PMID 35999755)
- [titanium dioxide co-treated with Azoxymethane co-treated with Dextran Sulfate] results in decreased expression of HRH3 mRNA (PMID 29950665)
- [titanium dioxide co-treated with Azoxymethane co-treated with Dextran Sulfate] results in decreased expression of HSD11B1 mRNA (PMID 29950665)
- [titanium dioxide co-treated with Azoxymethane co-treated with Dextran Sulfate] results in increased expression of HSD11B2 mRNA (PMID 29950665)
- [titanium dioxide co-treated with Azoxymethane co-treated with Dextran Sulfate] results in decreased expression of HSD17B1 mRNA (PMID 29950665)
- [titanium dioxide co-treated with Azoxymethane co-treated with Dextran Sulfate] results in increased expression of HSD17B6 mRNA (PMID 29950665)
- [titanium dioxide co-treated with Azoxymethane co-treated with Dextran Sulfate] results in decreased expression of HSD3B4 mRNA (PMID 29950665)
- xianglian pill inhibits the reaction [Dextran Sulfate results in increased expression of HSP90AA1 mRNA] (PMID 33486267)
- [Benzo(a)pyrene co-treated with Dextran Sulfate] results in decreased expression of HSPA1A mRNA (PMID 26271895)
- [Benzo(a)pyrene co-treated with Dextran Sulfate] results in decreased expression of HSPA1B mRNA (PMID 26271895)
- Qingdai compound inhibits the reaction [Dextran Sulfate results in increased expression of HSPB1 mRNA] (PMID 32033881)
- [titanium dioxide co-treated with Azoxymethane co-treated with Dextran Sulfate] results in decreased expression of HSPG2 mRNA (PMID 29950665)
- [titanium dioxide co-treated with Azoxymethane co-treated with Dextran Sulfate] results in decreased expression of HTR1B mRNA (PMID 29950665)
- [titanium dioxide co-treated with Azoxymethane co-treated with Dextran Sulfate] results in increased expression of HTR1D mRNA (PMID 29950665)
- [titanium dioxide co-treated with Azoxymethane co-treated with Dextran Sulfate] affects the expression of HTR4 mRNA (PMID 29950665)
- [titanium dioxide co-treated with Azoxymethane co-treated with Dextran Sulfate] results in decreased expression of HTR7 mRNA (PMID 29950665)
- 17-hydroxy-4,7,10,13,15,19-docosahexaenoic acid inhibits the reaction [Dextran Sulfate results in increased expression of ICAM1 mRNA] (PMID 21724996)
- 7,14-dihydroxydocosa-4,8,10,12,16,19-hexaenoic acid inhibits the reaction [Dextran Sulfate results in increased expression of ICAM1 mRNA] (PMID 24038091)
- Dexamethasone inhibits the reaction [Dextran Sulfate results in increased expression of ICAM1 mRNA] (PMID 25448682)
- flavokawain B inhibits the reaction [Dextran Sulfate results in increased expression of ICAM1 mRNA] (PMID 38583725)
- fraxinellone inhibits the reaction [Dextran Sulfate results in increased expression of ICAM1 mRNA] (PMID 25448682)
- notoginsenoside R1 inhibits the reaction [Dextran Sulfate results in increased expression of ICAM1 mRNA] (PMID 25472953)
- resolvin D1 inhibits the reaction [Dextran Sulfate results in increased expression of ICAM1 mRNA] (PMID 21724996)
- resolvin D2 inhibits the reaction [Dextran Sulfate results in increased expression of ICAM1 mRNA] (PMID 21724996)
- [titanium dioxide co-treated with Azoxymethane co-treated with Dextran Sulfate] results in decreased expression of ICAM1 mRNA (PMID 29950665)
- [titanium dioxide co-treated with Azoxymethane co-treated with Dextran Sulfate] results in decreased expression of ICAM4 mRNA (PMID 29950665)
- [titanium dioxide co-treated with Azoxymethane co-treated with Dextran Sulfate] results in decreased expression of ICOSL mRNA (PMID 29950665)
- Qingdai compound inhibits the reaction [Dextran Sulfate results in increased expression of IER3 mRNA] (PMID 32033881)
- [titanium dioxide co-treated with Azoxymethane co-treated with Dextran Sulfate] results in decreased expression of IFI204 mRNA (PMID 29950665)
- Erianin inhibits the reaction [Dextran Sulfate results in increased expression of IFI205 protein] (PMID 32272095)
- evodiamine inhibits the reaction [Dextran Sulfate results in decreased expression of IFI47 protein] (PMID 35362542)
- [Benzo(a)pyrene co-treated with Dextran Sulfate] results in increased expression of IFITM3 mRNA (PMID 26271895)
- [Benzo(a)pyrene co-treated with Dextran Sulfate] results in increased expression of IFITM3 protein (PMID 26271895)
- Erianin inhibits the reaction [Dextran Sulfate results in increased expression of IFITM3 protein] (PMID 32272095)
- [titanium dioxide co-treated with Azoxymethane co-treated with Dextran Sulfate] results in decreased expression of IFNA5 mRNA (PMID 29950665)
